Glutathione peroxidase 3 (gene GPX3, UniProt P37141, BMDBP00542)

Organism: Bos taurus
Type: enzyme
EC: 1.11.1.9
General function: Posttranslational modification, protein turnover, chaperones
Specific function: Protects cells and enzymes from oxidative damage, by catalyzing the reduction of hydrogen peroxide, lipid peroxides and organic hydroperoxide, by glutathione.

Associated metabolites
Glutathione; Selenium; Selenocysteine